Organism: Homo sapiens
Modification: polyubiquitination

Substrates and sites (the sources may list a subunit or partner of the modifying enzyme):
- OPTN: Lys501 [SIGNOR; PMID 32014991]

Enzyme: DDB1
Protein name: DNA damage-binding protein 1